Salutaridine (cpd03084) in ModelSEED biochemistry

formula C19H22NO4, charge 1, mass 327.0; SMILES COC1=C[C@]23CC[NH+](C)[C@H](Cc4ccc(OC)c(O)c42)C3=CC1=O; InChIKey GVTRUVGBZQJVTF-YJYMSZOUSA-O

Synonyms: 4-hydroxy-3,6-dimethoxy-17-methyl-5,6,8,14-tetradehydromorphinan-17-ium-7-one; 5,6,8,14-Tetradehydro-4-hydroxy-3,6-dimethoxy-17-methyl-morphinan-7- one; 5,6,8,14-Tetradehydro-4-hydroxy-3,6-dimethoxy-17-methyl-morphinan-7-one; 5,6,8,14-tetradehydro-4-hydroxy-3,6-dimethoxy-17-methyl-morphinan-7-one; Sinoacutine; salutaridine cation; salutaridine(1+); salutaridinium cation

KEGG C05179; MetaCyc SALUTARIDINE; ChEBI 58061

Formed in:
- NADPH + O2 + H+ + (R)-Reticuline => 2 H2O + NADP + Salutaridine (rxn03212, EC 1.14.21.4)
- NADP + Salutaridinol <=> NADPH + H+ + Salutaridine (rxn03213, EC 1.1.1.248)
- O2 + (R)-Reticuline + Reduced flavin <=> 2 H2O + H+ + Salutaridine + Flavin (rxn46492, EC 1.14.19.67)
- O2 + (R)-Reticuline + reduced [NADPH--hemoprotein reductase] <=> 2 H2O + H+ + Salutaridine + oxidized [NADPH--hemoprotein reductase] (rxn49160)